MC1568
Mus musculus, Comparative Toxicogenomics Database, MeSH C577554

Interactions in context:
- MC1568 promotes the reaction [enterotoxin B, staphylococcal results in increased expression of CD69 protein] (PMID 24200994)
- MC1568 promotes the reaction [enterotoxin B, staphylococcal results in increased secretion of IFNG protein] (PMID 24200994)
- MC1568 promotes the reaction [enterotoxin B, staphylococcal results in increased secretion of IL2 protein] (PMID 24200994)
- MC1568 inhibits the reaction [enterotoxin B, staphylococcal results in increased secretion of IL6 protein] (PMID 24200994)
- MC1568 promotes the reaction [enterotoxin B, staphylococcal results in increased secretion of TNF protein] (PMID 24200994)

Effects on cell and tissue processes:
- MC1568 promotes the reaction [enterotoxin B, staphylococcal affects positive regulation of interleukin-2 production], in Spleen, T-Lymphocytes, Cells, Cultured (PMID 24200994)
- MC1568 inhibits the reaction [enterotoxin B, staphylococcal affects positive regulation of interleukin-6 production], in Spleen, T-Lymphocytes, Cells, Cultured (PMID 24200994)
- MC1568 affects the reaction [enterotoxin B, staphylococcal affects positive regulation of T cell activation], in Spleen, T-Lymphocytes, Cells, Cultured (PMID 24200994)
- MC1568 affects the reaction [enterotoxin B, staphylococcal affects positive regulation of T cell cytokine production], in Spleen, T-Lymphocytes, Cells, Cultured (PMID 24200994)
- MC1568 promotes the reaction [enterotoxin B, staphylococcal affects positive regulation of tumor necrosis factor production], in Spleen, T-Lymphocytes, Cells, Cultured (PMID 24200994)
- MC1568 promotes the reaction [enterotoxin B, staphylococcal affects positive regulation of type II interferon production], in Spleen, T-Lymphocytes, Cells, Cultured (PMID 24200994)
